Organism: Pseudomonas aeruginosa PAO1
Location: Periplasmic
General function: siderophore transport, transport
Specific function: energy transducer activity, siderophore transmembrane transporter activity

Protein: TonB2 (tonB2, PA0197)